Relations of Homo sapiens CRMP1 in Comparative Toxicogenomics Database, through Pathway Commons
This database curates links between chemicals and genes. Its gene-to-gene pairs are inferred by rule, often only because both genes are linked to the same chemical, so the cited papers may not show a direct effect.

CRMP1 has its expression controlled by FGF2 [PMID 37664457].
CRMP1 is affected by 17beta-estradiol [PMID 27026707]; Aflatoxin B2 alpha [PMID 30157460]; CGP 52608 [PMID 28238834]; N(alpha)-methyl-L-tryptophan [PMID 31054353]; aflatoxin B1 [PMID 22100608]; all-trans-retinoic acid [PMID 21934132]; aristolochic acid A [PMID 33212167]; benzo[a]pyrene [PMID 27901495]; benzo[e]pyrene [PMID 30157460]; bisphenol A [PMID 31601247, 37567409]; butanal [PMID 26079696]; disodium selenite [PMID 18175754]; fonofos [PMID 22847954]; fulvestrant [PMID 31601247]; ivermectin [PMID 32959892]; methapyrilene [PMID 30157460]; paracetamol [PMID 29067470]; parathion [PMID 22847954]; pentanal [PMID 26079696]; selenomethionine [PMID 17222674]; sodium arsenite [PMID 25879800, 28589171]; sunitinib [PMID 31533062]; terbufos [PMID 22847954]; urethane [PMID 28818685]; valproic acid [PMID 17292431, 23179753, 25192806, 25979313].
CRMP1 is in a complex with RORA.